Relations of Homo sapiens DNAJC25 in Comparative Toxicogenomics Database, through Pathway Commons

DNAJC25 is affected by 2-palmitoylglycerol [PMID 37199045]; N(alpha)-methyl-L-tryptophan [PMID 31054353]; Zinc deficiency [PMID 18593933]; aflatoxin B1 [PMID 27153756]; benzo[a]pyrene [PMID 32234424]; cyclosporin A [PMID 25562108, 27989131]; glycidyl methacrylate [PMID 36641056]; tunicamycin [PMID 22378314]; valproic acid [PMID 29154799].